2-Polyprenyl-6-methoxy-1,4-benzoquinone (cpd17683) in ModelSEED biochemistry

formula C17H22O3, charge 0

KEGG C17560

Formed in:
- O2 + 2-Polyprenyl-6-methoxyphenol <=> H2O + 2-Polyprenyl-6-methoxy-1,4-benzoquinone (rxn15782, EC 1.14.13.-)
Consumed in:
- S-Adenosyl-L-methionine + 2-Polyprenyl-6-methoxy-1,4-benzoquinone <=> S-Adenosyl-homocysteine + H+ + 2-Polyprenyl-3-methyl-6-methoxy-1,4-benzoquinone (rxn15783, EC 2.1.1.201)